Phosphatidylinositol 5-phosphate 4-kinase type-2 alpha (Phosphatidylinositol-5-phosphate 4-kinase type-2 alpha, PIP4K2A, UniProt P48426)

Organism: Homo sapiens
EC: 2.7.1.149

Function:
Catalyzes the phosphorylation of phosphatidylinositol-5- phosphate on the fourth hydroxyl of the myo-inositol ring, to form phosphatidylinositol-4,5-biphosphate

Reactions catalysed:
PIP(18:1(9Z)/16:0) + Adenosine triphosphate => PIP2(16:0/18:1(9Z)) + Adenosine diphosphate
PIP[5'](16:0/18:1(9Z)) + Adenosine triphosphate => PIP2[4,5](16:0/18:1(9Z))  + Adenosine triphosphate
PIP[5'](16:0/18:1(9Z)) + Adenosine triphosphate => PIP2[4,5](16:0/18:1(9Z))  + Adenosine diphosphate